Text mining of the figure suggests these Homo sapiens genes: SRCAP, MAPK8, MAPK9, MAPK10, PPARA, PPARD, PPARG, PRKAA1, PRKAA2, PRKAB1, PRKAB2, PRKAG1, PRKAG2, PRKAG3, GCG, GLP1R, ZGLP1

Caption: Diagram depicting the pathways involved in osteocalcin affecting FLHS in chickens. Osteocalcin derived from osteoblasts protects chicken from FLHS via (1) activating the JNK and AMPK signaling pathways and PPARα signaling down-regulation to reduce the effects of damaging factors (nutritional status, hormones, toxic and harmful substances, and intestinal microbiota) in the FLHS liver; and (2) activating pancreatic β-cells to stimulate insulin synthesis, thereby reducing insulin resistance and associated liver damage.
Paper: Osteocalcin and Its Potential Functions for Preventing Fatty Liver Hemorrhagic Syndrome in Poultry. Wenjun Tu, et al. Animals (Basel). 2023 Apr;13(8). PMC10135196, F5
Pathway figure: Diagram depicting the pathways involved in osteocalcin affecting FLHS in chickens
